Curated chemical-gene interactions, Comparative Toxicogenomics Database (part 2 of 3)
Organism: Homo sapiens

- indole-3-carbinol inhibits the reaction [the compound results in increased expression of IL12A mRNA] (PMID 27783115)
- the compound promotes the reaction [TL8-506 results in increased secretion of [IL12A protein binds to IL12B protein]] (PMID 35688559)
- [resiquimod co-treated with the compound] results in increased secretion of [IL12A protein binds to IL12B protein] (PMID 35688559)
- Tetrachlorodibenzodioxin inhibits the reaction [the compound results in increased expression of IL12A mRNA] (PMID 27783115)
- [TL8-506 co-treated with the compound] results in increased expression of IL12A mRNA (PMID 35688559)
- [TL8-506 co-treated with the compound] results in increased secretion of [IL12A protein binds to IL12B protein] (PMID 35688559)
- Particulate Matter analog inhibits the reaction [the compound results in increased expression of IL12B protein] (PMID 16890772)
- [[the compound binds to and results in increased activity of TLR3 protein] which co-treated with Nanotubes, Carbon] results in increased secretion of IL12B protein (PMID 23266719)
- [TL8-506 co-treated with the compound] results in increased expression of IL12B mRNA (PMID 35688559)
- Vehicle Emissions analog inhibits the reaction [the compound results in increased expression of IL12B protein] (PMID 16890772)
- [TL8-506 co-treated with the compound] results in increased secretion of IL13 protein (PMID 35688559)
- [TL8-506 co-treated with the compound] results in increased expression of IL1A mRNA (PMID 35688559)
- [TL8-506 co-treated with the compound] results in increased secretion of IL1A protein (PMID 35688559)
- 2,2-bis(4-hydroxyphenyl)-1,1,1-trichloroethane promotes the reaction [the compound results in increased expression of IL1B protein] (PMID 30017638)
- 4,4',4''-(4-propyl-((1)H)-pyrazole-1,3,5-triyl) tris-phenol promotes the reaction [the compound results in increased expression of IL1B protein] (PMID 30017638)
- 6-formylindolo(3,2-b)carbazole promotes the reaction [the compound results in increased expression of IL1B mRNA] (PMID 27783115)
- Estradiol promotes the reaction [the compound results in increased expression of IL1B protein] (PMID 30017638)
- inotodiol inhibits the reaction [the compound results in increased expression of IL1B mRNA] (PMID 37886743)
- inotodiol inhibits the reaction [the compound results in increased secretion of IL1B protein] (PMID 37886743)
- Tetrachlorodibenzodioxin promotes the reaction [the compound results in increased expression of IL1B mRNA] (PMID 27783115)
- [TL8-506 co-treated with the compound] results in increased expression of IL1B mRNA (PMID 35688559)
- [TL8-506 co-treated with the compound] results in increased secretion of IL1B protein (PMID 35688559)
- [TL8-506 co-treated with the compound] results in increased expression of IL1R1 mRNA (PMID 35688559)
- [TL8-506 co-treated with the compound] results in increased expression of IL1RN mRNA (PMID 35688559)
- [TL8-506 co-treated with the compound] results in increased secretion of IL21 protein (PMID 35688559)
- [TL8-506 co-treated with the compound] results in increased secretion of IL22 protein (PMID 35688559)
- [TL8-506 co-treated with the compound] results in increased expression of IL23A mRNA (PMID 35688559)
- [TL8-506 co-treated with the compound] results in increased secretion of IL23A protein (PMID 35688559)
- [TL8-506 co-treated with the compound] results in increased secretion of IL27 protein (PMID 35688559)
- [TL8-506 co-treated with the compound] results in increased expression of IL2RA mRNA (PMID 35688559)
- [TL8-506 co-treated with the compound] results in increased secretion of IL3 protein (PMID 35688559)
- 2,2-bis(4-hydroxyphenyl)-1,1,1-trichloroethane promotes the reaction [the compound results in increased expression of IL33 protein] (PMID 30017638)
- 4,4',4''-(4-propyl-((1)H)-pyrazole-1,3,5-triyl) tris-phenol promotes the reaction [the compound results in increased expression of IL33 protein] (PMID 30017638)
- Estradiol promotes the reaction [the compound results in increased expression of IL33 protein] (PMID 30017638)
- 15-deoxy-delta(12,14)-prostaglandin J2 inhibits the reaction [[the compound co-treated with IL4 protein] results in increased degradation of NFKBIA protein] (PMID 23688403)
- 15-deoxy-delta(12,14)-prostaglandin J2 inhibits the reaction [[the compound co-treated with IL4 protein] results in increased expression of TSLP mRNA] (PMID 23688403)
- 15-deoxy-delta(12,14)-prostaglandin J2 inhibits the reaction [[the compound co-treated with IL4 protein] results in increased expression of TSLP protein] (PMID 23688403)
- 4,4',4''-(4-propyl-((1)H)-pyrazole-1,3,5-triyl) tris-phenol promotes the reaction [the compound results in increased expression of IL4 protein] (PMID 30017638)
- 4-(5H-dibenzo(a,d)cyclohepten-5-ylidene)-1-(4-(2H-tetrazol-5-yl)butyl)piperidine inhibits the reaction [amorolfine inhibits the reaction [[the compound co-treated with IL4 protein] results in decreased secretion of 15-deoxy-delta(12,14)-prostaglandin J2]] (PMID 23688403)
- 4-(5H-dibenzo(a,d)cyclohepten-5-ylidene)-1-(4-(2H-tetrazol-5-yl)butyl)piperidine inhibits the reaction [amorolfine inhibits the reaction [[the compound co-treated with IL4 protein] results in decreased secretion of Prostaglandin D2]] (PMID 23688403)
- 4-(5H-dibenzo(a,d)cyclohepten-5-ylidene)-1-(4-(2H-tetrazol-5-yl)butyl)piperidine inhibits the reaction [amorolfine inhibits the reaction [[the compound co-treated with IL4 protein] results in increased expression of TSLP mRNA]] (PMID 23688403)
- 4-(5H-dibenzo(a,d)cyclohepten-5-ylidene)-1-(4-(2H-tetrazol-5-yl)butyl)piperidine inhibits the reaction [amorolfine inhibits the reaction [[the compound co-treated with IL4 protein] results in increased expression of TSLP protein]] (PMID 23688403)
- 4-(5H-dibenzo(a,d)cyclohepten-5-ylidene)-1-(4-(2H-tetrazol-5-yl)butyl)piperidine inhibits the reaction [butenafine inhibits the reaction [[the compound co-treated with IL4 protein] results in decreased secretion of 15-deoxy-delta(12,14)-prostaglandin J2]] (PMID 23688403)
- 4-(5H-dibenzo(a,d)cyclohepten-5-ylidene)-1-(4-(2H-tetrazol-5-yl)butyl)piperidine inhibits the reaction [butenafine inhibits the reaction [[the compound co-treated with IL4 protein] results in decreased secretion of Prostaglandin D2]] (PMID 23688403)
- 4-(5H-dibenzo(a,d)cyclohepten-5-ylidene)-1-(4-(2H-tetrazol-5-yl)butyl)piperidine inhibits the reaction [butenafine inhibits the reaction [[the compound co-treated with IL4 protein] results in increased expression of TSLP mRNA]] (PMID 23688403)
- 4-(5H-dibenzo(a,d)cyclohepten-5-ylidene)-1-(4-(2H-tetrazol-5-yl)butyl)piperidine inhibits the reaction [butenafine inhibits the reaction [[the compound co-treated with IL4 protein] results in increased expression of TSLP protein]] (PMID 23688403)
- 4-(5H-dibenzo(a,d)cyclohepten-5-ylidene)-1-(4-(2H-tetrazol-5-yl)butyl)piperidine inhibits the reaction [Itraconazole inhibits the reaction [[the compound co-treated with IL4 protein] results in decreased secretion of 15-deoxy-delta(12,14)-prostaglandin J2]] (PMID 23688403)
- 4-(5H-dibenzo(a,d)cyclohepten-5-ylidene)-1-(4-(2H-tetrazol-5-yl)butyl)piperidine inhibits the reaction [Itraconazole inhibits the reaction [[the compound co-treated with IL4 protein] results in decreased secretion of Prostaglandin D2]] (PMID 23688403)
- 4-(5H-dibenzo(a,d)cyclohepten-5-ylidene)-1-(4-(2H-tetrazol-5-yl)butyl)piperidine inhibits the reaction [Itraconazole inhibits the reaction [[the compound co-treated with IL4 protein] results in increased expression of TSLP mRNA]] (PMID 23688403)
- 4-(5H-dibenzo(a,d)cyclohepten-5-ylidene)-1-(4-(2H-tetrazol-5-yl)butyl)piperidine inhibits the reaction [Itraconazole inhibits the reaction [[the compound co-treated with IL4 protein] results in increased expression of TSLP protein]] (PMID 23688403)
- 4-(5H-dibenzo(a,d)cyclohepten-5-ylidene)-1-(4-(2H-tetrazol-5-yl)butyl)piperidine inhibits the reaction [Ketoconazole inhibits the reaction [[the compound co-treated with IL4 protein] results in decreased secretion of 15-deoxy-delta(12,14)-prostaglandin J2]] (PMID 23688403)
- 4-(5H-dibenzo(a,d)cyclohepten-5-ylidene)-1-(4-(2H-tetrazol-5-yl)butyl)piperidine inhibits the reaction [Ketoconazole inhibits the reaction [[the compound co-treated with IL4 protein] results in decreased secretion of Prostaglandin D2]] (PMID 23688403)
- 4-(5H-dibenzo(a,d)cyclohepten-5-ylidene)-1-(4-(2H-tetrazol-5-yl)butyl)piperidine inhibits the reaction [Ketoconazole inhibits the reaction [[the compound co-treated with IL4 protein] results in increased expression of TSLP mRNA]] (PMID 23688403)
- 4-(5H-dibenzo(a,d)cyclohepten-5-ylidene)-1-(4-(2H-tetrazol-5-yl)butyl)piperidine inhibits the reaction [Ketoconazole inhibits the reaction [[the compound co-treated with IL4 protein] results in increased expression of TSLP protein]] (PMID 23688403)
- 4-(5H-dibenzo(a,d)cyclohepten-5-ylidene)-1-(4-(2H-tetrazol-5-yl)butyl)piperidine inhibits the reaction [luliconazole inhibits the reaction [[the compound co-treated with IL4 protein] results in decreased secretion of 15-deoxy-delta(12,14)-prostaglandin J2]] (PMID 23688403)
- 4-(5H-dibenzo(a,d)cyclohepten-5-ylidene)-1-(4-(2H-tetrazol-5-yl)butyl)piperidine inhibits the reaction [luliconazole inhibits the reaction [[the compound co-treated with IL4 protein] results in decreased secretion of Prostaglandin D2]] (PMID 23688403)
- 4-(5H-dibenzo(a,d)cyclohepten-5-ylidene)-1-(4-(2H-tetrazol-5-yl)butyl)piperidine inhibits the reaction [luliconazole inhibits the reaction [[the compound co-treated with IL4 protein] results in increased expression of TSLP mRNA]] (PMID 23688403)
- 4-(5H-dibenzo(a,d)cyclohepten-5-ylidene)-1-(4-(2H-tetrazol-5-yl)butyl)piperidine inhibits the reaction [luliconazole inhibits the reaction [[the compound co-treated with IL4 protein] results in increased expression of TSLP protein]] (PMID 23688403)
- 4-(5H-dibenzo(a,d)cyclohepten-5-ylidene)-1-(4-(2H-tetrazol-5-yl)butyl)piperidine inhibits the reaction [Terbinafine inhibits the reaction [[the compound co-treated with IL4 protein] results in decreased secretion of 15-deoxy-delta(12,14)-prostaglandin J2]] (PMID 23688403)
- 4-(5H-dibenzo(a,d)cyclohepten-5-ylidene)-1-(4-(2H-tetrazol-5-yl)butyl)piperidine inhibits the reaction [Terbinafine inhibits the reaction [[the compound co-treated with IL4 protein] results in decreased secretion of Prostaglandin D2]] (PMID 23688403)
- 4-(5H-dibenzo(a,d)cyclohepten-5-ylidene)-1-(4-(2H-tetrazol-5-yl)butyl)piperidine inhibits the reaction [Terbinafine inhibits the reaction [[the compound co-treated with IL4 protein] results in increased expression of TSLP mRNA]] (PMID 23688403)
- 4-(5H-dibenzo(a,d)cyclohepten-5-ylidene)-1-(4-(2H-tetrazol-5-yl)butyl)piperidine inhibits the reaction [Terbinafine inhibits the reaction [[the compound co-treated with IL4 protein] results in increased expression of TSLP protein]] (PMID 23688403)
- amorolfine inhibits the reaction [[the compound co-treated with IL4 protein] results in decreased secretion of 15-deoxy-delta(12,14)-prostaglandin J2] (PMID 23688403)
- amorolfine inhibits the reaction [[the compound co-treated with IL4 protein] results in decreased secretion of Prostaglandin D2] (PMID 23688403)
- amorolfine inhibits the reaction [[the compound co-treated with IL4 protein] results in increased degradation of NFKBIA protein] (PMID 23688403)
- amorolfine inhibits the reaction [[the compound co-treated with IL4 protein] results in increased expression of TSLP mRNA] (PMID 23688403)
- amorolfine inhibits the reaction [[the compound co-treated with IL4 protein] results in increased expression of TSLP protein] (PMID 23688403)
- amorolfine inhibits the reaction [[the compound co-treated with IL4 protein] results in increased secretion of Thromboxane B2] (PMID 23688403)
- amorolfine promotes the reaction [[the compound co-treated with IL4 protein] results in increased secretion of Dinoprostone] (PMID 23688403)
- butenafine inhibits the reaction [[the compound co-treated with IL4 protein] results in decreased secretion of 15-deoxy-delta(12,14)-prostaglandin J2] (PMID 23688403)
- butenafine inhibits the reaction [[the compound co-treated with IL4 protein] results in decreased secretion of Prostaglandin D2] (PMID 23688403)
- butenafine inhibits the reaction [[the compound co-treated with IL4 protein] results in increased degradation of NFKBIA protein] (PMID 23688403)
- butenafine inhibits the reaction [[the compound co-treated with IL4 protein] results in increased expression of TSLP mRNA] (PMID 23688403)
- butenafine inhibits the reaction [[the compound co-treated with IL4 protein] results in increased expression of TSLP protein] (PMID 23688403)
- butenafine inhibits the reaction [[the compound co-treated with IL4 protein] results in increased secretion of Thromboxane B2] (PMID 23688403)
- butenafine promotes the reaction [[the compound co-treated with IL4 protein] results in increased secretion of Dinoprostone] (PMID 23688403)
- Estradiol promotes the reaction [the compound results in increased expression of IL4 protein] (PMID 30017638)
- helenalin inhibits the reaction [[the compound co-treated with IL4 protein] results in increased expression of TSLP mRNA] (PMID 23688403)
- helenalin inhibits the reaction [[the compound co-treated with IL4 protein] results in increased expression of TSLP protein] (PMID 23688403)
- IL4 protein promotes the reaction [the compound results in increased expression of TSLP mRNA] (PMID 23688403)
- IL4 protein promotes the reaction [the compound results in increased expression of TSLP protein] (PMID 23688403)
- IL4 protein results in increased susceptibility to the compound (PMID 23688403)
- Itraconazole inhibits the reaction [[the compound co-treated with IL4 protein] results in decreased secretion of 15-deoxy-delta(12,14)-prostaglandin J2] (PMID 23688403)
- Itraconazole inhibits the reaction [[the compound co-treated with IL4 protein] results in decreased secretion of Prostaglandin D2] (PMID 23688403)
- Itraconazole inhibits the reaction [[the compound co-treated with IL4 protein] results in increased degradation of NFKBIA protein] (PMID 23688403)
- Itraconazole inhibits the reaction [[the compound co-treated with IL4 protein] results in increased expression of TSLP mRNA] (PMID 23688403)
- Itraconazole inhibits the reaction [[the compound co-treated with IL4 protein] results in increased expression of TSLP protein] (PMID 23688403)
- Itraconazole inhibits the reaction [[the compound co-treated with IL4 protein] results in increased secretion of Thromboxane B2] (PMID 23688403)
- Itraconazole promotes the reaction [[the compound co-treated with IL4 protein] results in increased secretion of Dinoprostone] (PMID 23688403)
- Ketoconazole inhibits the reaction [[the compound co-treated with IL4 protein] results in decreased secretion of 15-deoxy-delta(12,14)-prostaglandin J2] (PMID 23688403)
- Ketoconazole inhibits the reaction [[the compound co-treated with IL4 protein] results in decreased secretion of Prostaglandin D2] (PMID 23688403)
- Ketoconazole inhibits the reaction [[the compound co-treated with IL4 protein] results in increased degradation of NFKBIA protein] (PMID 23688403)
- Ketoconazole inhibits the reaction [[the compound co-treated with IL4 protein] results in increased expression of TSLP mRNA] (PMID 23688403)
- Ketoconazole inhibits the reaction [[the compound co-treated with IL4 protein] results in increased expression of TSLP protein] (PMID 23688403)
- Ketoconazole inhibits the reaction [[the compound co-treated with IL4 protein] results in increased secretion of Thromboxane B2] (PMID 23688403)
- Ketoconazole promotes the reaction [[the compound co-treated with IL4 protein] results in increased secretion of Dinoprostone] (PMID 23688403)
- luliconazole inhibits the reaction [[the compound co-treated with IL4 protein] results in decreased secretion of 15-deoxy-delta(12,14)-prostaglandin J2] (PMID 23688403)
- luliconazole inhibits the reaction [[the compound co-treated with IL4 protein] results in decreased secretion of Prostaglandin D2] (PMID 23688403)
- luliconazole inhibits the reaction [[the compound co-treated with IL4 protein] results in increased degradation of NFKBIA protein] (PMID 23688403)
- luliconazole inhibits the reaction [[the compound co-treated with IL4 protein] results in increased expression of TSLP mRNA] (PMID 23688403)
- luliconazole inhibits the reaction [[the compound co-treated with IL4 protein] results in increased expression of TSLP protein] (PMID 23688403)
- luliconazole inhibits the reaction [[the compound co-treated with IL4 protein] results in increased secretion of Thromboxane B2] (PMID 23688403)
- luliconazole promotes the reaction [[the compound co-treated with IL4 protein] results in increased secretion of Dinoprostone] (PMID 23688403)
- Particulate Matter inhibits the reaction [the compound results in increased secretion of IL4 protein] (PMID 23618096)
- [the compound co-treated with IL4 protein] results in decreased secretion of 15-deoxy-delta(12,14)-prostaglandin J2 (PMID 23688403)
- [the compound co-treated with IL4 protein] results in decreased secretion of Prostaglandin D2 (PMID 23688403)
- [the compound co-treated with IL4 protein] results in increased degradation of NFKBIA protein (PMID 23688403)
- [the compound co-treated with IL4 protein] results in increased expression of TSLP mRNA (PMID 23688403)
- [the compound co-treated with IL4 protein] results in increased expression of TSLP protein (PMID 23688403)
- [the compound co-treated with IL4 protein] results in increased secretion of Dinoprost (PMID 23688403)
- [the compound co-treated with IL4 protein] results in increased secretion of Dinoprostone (PMID 23688403)
- [the compound co-treated with IL4 protein] results in increased secretion of Thromboxane B2 (PMID 23688403)
- Terbinafine inhibits the reaction [[the compound co-treated with IL4 protein] results in decreased secretion of 15-deoxy-delta(12,14)-prostaglandin J2] (PMID 23688403)
- Terbinafine inhibits the reaction [[the compound co-treated with IL4 protein] results in decreased secretion of Prostaglandin D2] (PMID 23688403)
- Terbinafine inhibits the reaction [[the compound co-treated with IL4 protein] results in increased degradation of NFKBIA protein] (PMID 23688403)
- Terbinafine inhibits the reaction [[the compound co-treated with IL4 protein] results in increased expression of TSLP mRNA] (PMID 23688403)
- Terbinafine inhibits the reaction [[the compound co-treated with IL4 protein] results in increased expression of TSLP protein] (PMID 23688403)
- Terbinafine inhibits the reaction [[the compound co-treated with IL4 protein] results in increased secretion of Thromboxane B2] (PMID 23688403)
- Terbinafine promotes the reaction [[the compound co-treated with IL4 protein] results in increased secretion of Dinoprostone] (PMID 23688403)
- [TL8-506 co-treated with the compound] results in increased secretion of IL4 protein (PMID 35688559)
- Vehicle Emissions inhibits the reaction [the compound results in increased secretion of IL4 protein] (PMID 23618096)
- CEP-11004 inhibits the reaction [the compound results in increased secretion of IL6 protein] (PMID 17698565)
- inotodiol inhibits the reaction [the compound results in increased expression of IL6 mRNA] (PMID 37886743)
- inotodiol inhibits the reaction [the compound results in increased secretion of IL6 protein] (PMID 37886743)
- Particulate Matter promotes the reaction [the compound results in increased expression of IL6] (PMID 24709138)
- SB 203580 inhibits the reaction [the compound results in increased secretion of IL6 protein] (PMID 17698565)
- Smoke inhibits the reaction [the compound results in increased secretion of IL6 protein] (PMID 35817128)
- [TL8-506 co-treated with the compound] results in increased expression of IL6 mRNA (PMID 35688559)
- [TL8-506 co-treated with the compound] results in increased secretion of IL6 protein (PMID 35688559)
- TLR3 mRNA promotes the reaction [the compound results in increased expression of IL6 mRNA] (PMID 30341573)
- TRAF6 mutant form inhibits the reaction [Vehicle Emissions analog promotes the reaction [the compound results in increased expression of IL6 mRNA]] (PMID 16399790)
- [Vehicle Emissions analog co-treated with the compound] results in increased secretion of IL6 protein (PMID 16399790)
- Vehicle Emissions analog promotes the reaction [the compound results in increased expression of IL6 mRNA] (PMID 16399790)
- Vehicle Emissions promotes the reaction [the compound results in increased expression of IL6] (PMID 24709138)
- TOLLIP affects the reaction [[[Vehicle Emissions results in increased abundance of Particulate Matter] which co-treated with the compound] results in increased secretion of IL8 protein] (PMID 39009092)
- [TL8-506 co-treated with the compound] results in increased expression of INSIG1 mRNA (PMID 35688559)
- Cannabidiol inhibits the reaction [the compound affects the localization of IRF3 protein] (PMID 32244040)
- [Dronabinol co-treated with Cannabidiol] inhibits the reaction [the compound affects the localization of IRF3 protein] (PMID 32244040)
- Dronabinol inhibits the reaction [the compound results in increased localization of IRF3 protein] (PMID 32244040)
- TP53 protein affects the reaction [the compound results in increased phosphorylation of IRF3 protein] (PMID 18779317)
- [Vehicle Emissions analog co-treated with the compound] affects the localization of IRF3 protein (PMID 16399790)
- IRF7 protein mutant form inhibits the reaction [the compound results in increased expression of IRF7 mRNA] (PMID 31154625, 31154625)
- IRF7 protein mutant form inhibits the reaction [the compound results in increased expression of IRF9 mRNA] (PMID 31154625)
- IRF7 protein mutant form inhibits the reaction [the compound results in increased expression of ISG15 mRNA] (PMID 31154625)
- IRF7 protein mutant form inhibits the reaction [the compound results in increased expression of OAS1 mRNA] (PMID 31154625)
- IRF7 protein mutant form inhibits the reaction [the compound results in increased expression of RIGI mRNA] (PMID 31154625)
- IRF7 protein mutant form inhibits the reaction [the compound results in increased expression of STAT1 mRNA] (PMID 31154625)
- IRF7 protein mutant form inhibits the reaction [the compound results in increased expression of STAT2 mRNA] (PMID 31154625)
- Nicotine inhibits the reaction [the compound results in increased expression of IRF7 mRNA] (PMID 31154625)
- Nicotine inhibits the reaction [the compound results in increased expression of ISG15 mRNA] (PMID 31154625)
- [TL8-506 co-treated with the compound] results in increased expression of ISG20 mRNA (PMID 35688559)
- [TL8-506 co-treated with the compound] results in increased expression of ITGA1 mRNA (PMID 35688559)
- [TL8-506 co-treated with the compound] results in increased expression of ITGB8 mRNA (PMID 35688559)
- [TL8-506 co-treated with the compound] results in increased expression of KIAA1522 mRNA (PMID 35688559)
- [TL8-506 co-treated with the compound] results in increased expression of KIF3B mRNA (PMID 35688559)
- the compound promotes the reaction [MSI1 protein results in increased expression of KLF4 protein] (PMID 29486283)
- [TL8-506 co-treated with the compound] results in increased expression of KMO mRNA (PMID 35688559)
- Atorvastatin inhibits the reaction [the compound results in increased expression of KPNA7 mRNA] (PMID 34696514)
- Ivermectin inhibits the reaction [the compound results in increased expression of KPNA7 mRNA] (PMID 34696514)
- [TL8-506 co-treated with the compound] results in increased expression of LAMC1 mRNA (PMID 35688559)
- [TL8-506 co-treated with the compound] results in increased expression of LIMS2 mRNA (PMID 35688559)
- [TL8-506 co-treated with the compound] results in increased expression of LTA mRNA (PMID 35688559)
- [TL8-506 co-treated with the compound] results in increased expression of MACC1 mRNA (PMID 35688559)
- [TL8-506 co-treated with the compound] results in increased expression of MACROH2A2 mRNA (PMID 35688559)
- [TL8-506 co-treated with the compound] results in increased expression of MAP3K8 mRNA (PMID 35688559)
- [TL8-506 co-treated with the compound] results in increased expression of MAP4K5 mRNA (PMID 35688559)
- inotodiol inhibits the reaction [the compound results in increased expression of and results in increased phosphorylation of MAPK8 protein] (PMID 37886743)

Compound: Poly I-C (MeSH D011070)
